Drug group: Mephentermine
KEGG drug group DG00220

Class:
Cardiovascular agent
DG01703  Cardiotonic
DG01702  Phenethylamine cardiotonic

Members:
D08180  Mephentermine (INN)
D01018  Mephentermine sulfate

Comment:
ATC code: C01CA11
